methylglyoxal degradation III

2 reactions in ModelSEED biochemistry, ordered through shared intermediates.

1. R02528 (rxn01832): NADPH + H+ + 2-Oxopropanal <=> NADP + Acetol. EC 1.1.1.-; dG'0 -6.5 +/- 0.5 kcal/mol (eQuilibrator)
2. RXN-8632.c (rxn25047): NAD + (S)-Propane-1,2-diol <=> NADH + H+ + Acetol. dG'0 6.4 +/- 0.3 kcal/mol (eQuilibrator)

Classes: Methylglyoxal Detoxification; Aldehyde Degradation; Detoxification; Degradation/Utilization/Assimilation

Contained in: superpathway of methylglyoxal degradation